dnah5l (ZFIN:ZDB-GENE-091204-287)
GO-CAM causal activity model. Organism: Danio rerio.

Annotated activities:
- dnah5l acts causally upstream of or within determination of heart left/right asymmetry [genetic interaction: PMID 26918822]